Organism: Homo sapiens
Modification: phosphorylation

Substrates and sites (the sources may list a subunit or partner of the modifying enzyme):
1. ZAP70: Tyr493 [SIGNOR; PMID 34960191]

Enzyme: DLG1
Protein name: MAGUK scaffold protein DLG1